alpha 1,3-mannosyltransferase
KEGG ortholog K05538
Symbol: MNN1
EC: 2.4.1.-

[Reactions catalysed]
- GDP-D-mannose + G10842 <=> GDP + G10843 (R09302)
- GDP-D-mannose + G10843 <=> GDP + G11055 (R09303)

[Pathways]
- Various types of N-glycan biosynthesis (map00513)
- Other types of O-glycan biosynthesis (map00514)
- Metabolic pathways (map01100)

[Functional classification]
- KEGG Orthology (KO) > Brite Hierarchies > Protein families: metabolism > Glycosyltransferases
- Glycosyltransferases > Glycan extension > Yeast mannan chain
- Glycosyltransferase reactions [br08203.html] > Mannosyltransferase reactions

[Genes in model organisms]
- Saccharomyces cerevisiae (budding yeast): MNN1, MNT4

[Cross-references]
- GO: 0000033
- CAZy: GT71
